Regulated operon: htrA
Organism: Bacillus subtilis 168
Source: DBTBS 4.1

Genes
Genes Synonyms Direction Genome position Function COG ID
htrA ykdA - 1357936..1359285 COG0265O

Operon evidence: upstream and downstream genes are on the opposite strand
Reference:

Promoters

Binding factor Regulation Location Absolute position Binding seq.(cis-element) Experimental evidence
CssR Positive ND ND ND Hyyrylainen HL, et al. (2001): RG
HtrA Negative -107:+6 1359340..1359452 GACTCAGTCCTTTCATATACAATATGAAGTGTACCGTTTTCCGCACTTTTTCACAATTTCCCATAATCTTTTCATTTTTATCCCACAGTTTTTGTTTATGATAAACTCAAGTC Noone D, et al. (2000): PE NB RG
SigA Promoter -44:+7 1359339..1359389 TAATCTTTTCATTTTTATCCCACAGTTTTTGTTTATGATAAACTCAAGTCA Noone D, et al. (2000): PE RG

Terminator

Terminator sequence Absolute position Position from stop codon Free energy [kcal/mol] Downstream of
ATAATGCCTCAGGCCGTAAAAGCGGTCTGAGGCTTTTTATTAGATAAA
     >>>>>>>>>>>>    <<<<<<<<<<<<
1357900..1357927
9..36
-24.4
htrA
